Transport (MetaCyc pathway class)

ModelSEED biochemistry holds 1 reactions in this class.

Broader classes: Electron Transfer; Generation of Precursor Metabolite and Energy

Reactions placed directly in the class:
ADP [inside] + Phosphate [inside] + 4 H+ [outside] <=> H2O [inside] + ATP [inside] + 3 H+ [inside]
  F(1)-ATPase, rxn08173; EC 3.6.3.14, 7.1.2.2; dG'0 6.2 +/- 0.0 kcal/mol (openTECR)